A compound

Properties:
Formula: C15H21N5O4
Exact mass: 335.1594
Mol weight: 335.36

Reactions:
this compound + [Reduced NADPH---hemoprotein reductase] + Oxygen <=> trans-Zeatin riboside + [Oxidized NADPH---hemoprotein reductase] + H2O (R08066)
N6-(delta2-Isopentenyl)-adenosine 5'-monophosphate + H2O <=> this compound + Orthophosphate (R08069)
this compound + H2O <=> N6-(Delta2-Isopentenyl)-adenine + D-Ribose (R08072)

Pathways:
Zeatin biosynthesis (map00908)
Biosynthesis of secondary metabolites (map01110)

Name of this compound: Isopentenyl adenosine
KEGG compound C16427

Comment:
Same as: D05726

Cross-references:
CAS: 7724-76-7
PubChem: 47205724
ChEBI: 62881
KNApSAcK: C00007324
PDB-CCD: ZIR[PDBj]
J-GLOBAL: J8.966D
